References for The Iron/Lead Transporter (ILT) Family (TC 2.A.108)

Ahmad, F., Y. Luo, H. Yin, Y. Zhang, and Y. Huang. (2022). Identification and analysis of iron transporters from the fission yeast Schizosaccharomyces pombe. Arch. Microbiol. 204: 152.
Banerjee, S., M.N. Chanakira, J. Hall, A. Kerkan, S. Dasgupta, and D.W. Martin. (2022). A review on bacterial redox dependent iron transporters and their evolutionary relationship. J Inorg Biochem 229: 111721.
Cao, J., M.R. Woodhall, J. Alvarez, M.L. Cartron, and S.C. Andrews. (2007). EfeUOB (YcdNOB) is a tripartite, acid-induced and CpxAR-regulated, low-pH Fe2+ transporter that is cryptic in Escherichia coli K-12 but functional in E. coli O157:H7. Mol. Microbiol. 65: 857-875.
Chan, A.C., T.I. Doukov, M. Scofield, S.A. Tom-Yew, A.B. Ramin, J.K. Mackichan, E.C. Gaynor, and M.E. Murphy. (2010). Structure and function of P19, a high-affinity iron transporter of the human pathogen Campylobacter jejuni. J. Mol. Biol. 401: 590-604.
Debut, A.J., Q.C. Dumay, R.D. Barabote, and M.H. Saier, Jr. (2006). The iron/lead transporter superfamily of Fe/Pb2+ uptake systems. J. Mol. Microbiol. Biotechnol. 11: 1-9.
Deka, R.K., C.A. Brautigam, F.L. Tomson, S.B. Lumpkins, D.R. Tomchick, M. Machius, and M.V. Norgard. (2007). Crystal structure of the Tp34 (TP0971) lipoprotein of treponema pallidum: implications of its metal-bound state and affinity for human lactoferrin. J. Biol. Chem. 282: 5944-5958.
Diallinas, G. (2017). Transceptors as a functional link of transporters and receptors. Microb Cell 4: 69-73.
Dubbels, B.L., A.A. DiSpirito, J.D. Morton, J.D. Semrau, J.N. Neto, and D.A. Bazylinski. (2004). Evidence for a copper-dependent iron transport system in the marine, magnetotactic bacterium strain MV-1. Microbiology 150: 2931-2945.
Grosse, C., J. Scherer, D. Koch, M. Otto, N. Taudte, and G. Grass. (2006). A new ferrous iron-uptake transporter, EfeU (YcdN), from Escherichia coli. Mol. Microbiol. 62: 120-131.
Hložková, K., J. Suman, H. Strnad, T. Ruml, V. Paces, and P. Kotrba. (2013). Characterization of pbt genes conferring increased Pb2+ and Cd2+ tolerance upon Achromobacter xylosoxidans A8. Res. Microbiol. 164: 1009-1018.
Jung, W.H., A. Sham, T. Lian, A. Singh, D.J. Kosman, and J.W. Kronstad. (2008). Iron source preference and regulation of iron uptake in Cryptococcus neoformans. PLoS Pathog 4: e45.
Koch, D., A.C. Chan, M.E. Murphy, H. Lilie, G. Grass, and D.H. Nies. (2011). Characterization of a dipartite iron uptake system from uropathogenic Escherichia coli strain F11. J. Biol. Chem. 286: 25317-25330.
Mathew, A., L. Eberl, and A.L. Carlier. (2014). A novel siderophore-independent strategy of iron uptake in the genus Burkholderia. Mol. Microbiol. 91: 805-820.
Severance, S., S. Chakraborty, and D.J. Kosman. (2004). The Ftr1p iron permease in the yeast plasma membrane: orientation, topology and structure-function relationships. Biochem. J. 380: 487-496.
Singh, A., S. Severance, N. Kaur, W. Wiltsie, and D.J. Kosman. (2006). Assembly, activation, and trafficking of the Fet3p.Ftr1p high affinity iron permease complex in Saccharomyces cerevisiae. J. Biol. Chem. 281: 13355-13364.
Terzulli, A. and D.J. Kosman. (2010). Analysis of the high-affinity iron uptake system at the Chlamydomonas reinhardtii plasma membrane. Eukaryot. Cell. 9: 815-826.
VanOrsdel, C.E., S. Bhatt, R.J. Allen, E.P. Brenner, J.J. Hobson, A. Jamil, B.M. Haynes, A.M. Genson, and M.R. Hemm. (2013). The Escherichia coli CydX protein is a member of the CydAB cytochrome bd oxidase complex and is required for cytochrome bd oxidase activity. J. Bacteriol. 195: 3640-3650.
Ziegler, L., A. Terzulli, R. Gaur, R. McCarthy, and D.J. Kosman. (2011). Functional characterization of the ferroxidase, permease high-affinity iron transport complex from Candida albicans. Mol. Microbiol. 81: 473-485.